yybP-ykoY regulon
Clostridium sp. L2-50, RegPrecise 3

Regulator family: RF00080
Regulog: yybP-ykoY - Clostridiaceae
Regulator type: RNA regulatory element
Size: 3 genes in 2 operons
Method: comparative genomics reconstruction; positions are relative to the first gene's start codon

Regulated operons:
- COG0530-COG2119. Element: AATATTCCATGAGGG... at -242 (score 41.7). Genes: COG0530 (CLOL250_02694): putative K+-dependent Na+/Ca+ exchanger; COG2119 (CLOL250_02695): Probable transmembrane protein.
- atcL. Element: ATCATTCAAAAAGGG... at -121 (score 63.3). Genes: atcL (CLOL250_02208): Calcium-transporting ATPase (EC 3.6.3.8).
